quercetin 3-O-(2''-galloyl)glucopyranoside
Mus musculus, Comparative Toxicogenomics Database, MeSH C525669

Interactions in context:
- quercetin 3-O-(2''-galloyl)glucopyranoside inhibits the reaction [Lipopolysaccharides results in increased expression of IL6 mRNA] (PMID 17855110)
- quercetin 3-O-(2''-galloyl)glucopyranoside inhibits the reaction [Lipopolysaccharides results in increased secretion of IL6 protein] (PMID 17855110)
- quercetin 3-O-(2''-galloyl)glucopyranoside inhibits the reaction [NFKB1 protein results in increased expression of IL6 mRNA] (PMID 17855110)
- quercetin 3-O-(2''-galloyl)glucopyranoside inhibits the reaction [RELA protein results in increased expression of IL6 mRNA] (PMID 17855110)
- quercetin 3-O-(2''-galloyl)glucopyranoside inhibits the reaction [Lipopolysaccharides affects the localization of and results in increased activity of [RELA protein binds to NFKB1 protein]] (PMID 17855110)
